Dzip1: innate immunity interactions
Curated in InnateDB. Organism: Mus musculus.

Dzip1 physically interacts with Stat3 (physical interaction; Dzip1 dna). chromatin immunoprecipitation assays, fibroblast, embryonic fibroblast cell line, PMID 18065416